# UDP-N-acetylmuramate-alanine ligase (UDP-N-acetylmuramate--L-alanine ligase, murC, UniProt P17952)

Organism: Escherichia coli K-12
Cofactors: Magnesium, Manganese
EC: 6.3.2.8
Copies in the complex: 2

## Reactions catalysed
UDP-N-acetyl-α-D-muramate + L-Alanine + Adenosine triphosphate => Adenosine diphosphate + Phosphate + Hydrogen Ion + UDP-N-acetylmuramoyl-L-alanine
UDP-N-acetyl-α-D-muramate + Adenosine triphosphate + L-Alanine => UDP-N-Acetylmuramyl-L-Ala + Adenosine diphosphate + Phosphate + Hydrogen Ion

## Reactions it takes part in
L-alanine-adding enzyme => UDP-N-acetylmuramate-alanine ligase

## Function
Involved in ATP binding. Cell wall formation.